CYCS: innate immunity interactions
Curated in InnateDB. Organism: Homo sapiens.

- CDK2 physically associates with CYCS (physical association). coimmunoprecipitation, embryonic stem cell line, PMID 21319273